# Proxyphylline (JAN/INN)
KEGG drug D01771
Also called: Monophyllin (TN)

Properties
* Formula: C10H14N4O3
* Exact mass: 238.1066
* Mol weight: 238.24

Efficacy
* Bronchodilator, Cardiotonic, Phosphodiesterase inhibitor

Pathways of the targets
* Calcium signaling pathway (hsa04020)
* cGMP-PKG signaling pathway (hsa04022)
* cAMP signaling pathway (hsa04024)
* Neuroactive ligand-receptor interaction (hsa04080)
* Vascular smooth muscle contraction (hsa04270)

Class
* Respiratory system agent
* DG01616  Xanthine derivative
* DG01609  Xanthine-type bronchodilator

Classification
* Anatomical Therapeutic Chemical (ATC) classification > R RESPIRATORY SYSTEM > R03 DRUGS FOR OBSTRUCTIVE AIRWAY DISEASES > R03D OTHER SYSTEMIC DRUGS FOR OBSTRUCTIVE AIRWAY DISEASES > R03DA Xanthines > R03DA03 Proxyphylline
* Risk category of Japanese OTC drugs > Second-class OTC drugs > Inorganic and organic chemicals > Proxyphylline
* Drug groups > Respiratory system agent > DG01616  Xanthine derivative > DG01609  Xanthine-type bronchodilator
* Target-based classification of drugs > G Protein-coupled receptors > Rhodopsin family > Adenosine > ADORA1
* Target-based classification of drugs > G Protein-coupled receptors > Rhodopsin family > Adenosine > ADORA2
* Target-based classification of drugs > Enzymes > Hydrolases (EC3) > Phosphodiesterases > PDE

Comment
* Xanthine derivative
* ATC code: R03DA03

Cross-references
* CAS: 603-00-9
* PubChem: 7848834
* ChEBI: 32070
* LigandBox: D01771
* J-GLOBAL: J2.074E
